MNXR151972: 1-aminocyclopropane-1-carboxylate oxygenase (ethylene-forming)

Reaction: cyanide + L-dehydroascorbic acid + CO2 + ethene + 2 H2O = 1-aminocyclopropane-1-carboxylate + L-ascorbate + O2
Mass and charge balanced.
Compounds:
- cyanide (MNXM1107738; chebi:17514), CN, charge -1, SMILES [C-]#N
- L-dehydroascorbic acid (MNXM1108062; chebi:27956), C6H6O6, charge 0, SMILES O=C1O[C@H]([C@@H](O)CO)C(=O)C1=O
- CO2 (MNXM13; chebi:16526), CO2, charge 0, SMILES O=C=O
- ethene (MNXM740127; chebi:18153), C2H4, charge 0, SMILES C=C
- H2O (WATER; mnx:WATER), H2O, charge 0, SMILES [H]O[H]
- 1-aminocyclopropane-1-carboxylate (MNXM1128; chebi:58360), C4H7NO2, charge 0, SMILES [NH3+]C1(C(=O)[O-])CC1
- L-ascorbate (MNXM727871; chebi:38290), C6H7O6, charge -1, SMILES O=C1O[C@H]([C@@H](O)CO)C([O-])=C1O
- O2 (MNXM735438; chebi:15379), O2, charge 0, SMILES O=O
EC numbers: 1.14.17.4 (aminocyclopropanecarboxylate oxidase)

The same reaction in each source database:
- KEGG R07214 (1-aminocyclopropane-1-carboxylate oxygenase (ethylene-forming)): 1-Aminocyclopropane-1-carboxylate + Ascorbate + Oxygen <=> Ethylene + Cyanide ion + Dehydroascorbate + CO2 + 2 H2O
- SABIO-RK 7762: O2 + L-Ascorbate + 1-Aminocyclopropane-1-carboxylate = 2 H2O + CO2 + Cyanide + Ethylene + Dehydroascorbate
